Left side:
- L-tryptophan [L-tryptophan zwitterion] (inside): CHEBI:57912; formula C11H12N2O2, charge 0; SMILES [NH3+][C@@H](Cc1c[nH]c2ccccc12)C(=O)[O-]
- H(+) [hydron] (inside): CHEBI:15378; formula H, charge 1; SMILES [H+]
Right side:
- L-tryptophan [L-tryptophan zwitterion] (outside): CHEBI:57912; formula C11H12N2O2, charge 0; SMILES [NH3+][C@@H](Cc1c[nH]c2ccccc12)C(=O)[O-]
- H(+) [hydron] (outside): CHEBI:15378; formula H, charge 1; SMILES [H+]
Reaction SMILES (left to right): [NH3+][C@@H](CC1=CNC2=C1C=CC=C2)C(=O)[O-].[H+]>>[NH3+][C@@H](CC1=CNC2=C1C=CC=C2)C(=O)[O-].[H+]
Status: approved, transport across a membrane, chemically balanced.

Enzymes curated in Swiss-Prot (13 proteins, 11 organisms):
- Arabidopsis thaliana (Mouse-ear cress): CAT6, Cationic amino acid transporter 6 (Q9LZ20; physiological direction right-to-left; curator inference; PMID:17052324)
- Corynebacterium glutamicum (strain ATCC 13032 / DSM 20300 / JCM 1318 / BCRC 11384 / CCUG 27702 / LMG 3730 / NBRC 12168 / NCIMB 10025 / NRRL B-2784 / 534): aroP, Aromatic amino acid transport protein AroP (Q46065; physiological direction right-to-left; curator inference; PMID:7592354)
- Escherichia coli (strain K12): mtr, Tryptophan-specific transport protein (P0AAD2; physiological direction right-to-left; curator inference); aroP, Aromatic amino acid transport protein AroP (P15993; physiological direction right-to-left; curator inference; PMID:10735864, PMID:4919744)
- Escherichia coli O157:H7: aroP, Aromatic amino acid transport protein AroP (Q8X968; physiological direction right-to-left; by similarity)
- Escherichia coli O6:H1 (strain CFT073 / ATCC 700928 / UPEC): aroP, Aromatic amino acid transport protein AroP (Q8FL49; physiological direction right-to-left; by similarity)
- Haemophilus influenzae (strain ATCC 51907 / DSM 11121 / KW20 / Rd): mtr, Tryptophan-specific transport protein (P44614; physiological direction right-to-left; by similarity)
- Pseudomonas aeruginosa (strain UCBPP-PA14): mtr, Tryptophan-specific transport protein (Q02DS7; physiological direction right-to-left; by similarity)
- Salmonella typhi: aroP, Aromatic amino acid transport protein AroP (P0A188; physiological direction right-to-left; by similarity)
- Salmonella typhimurium (strain LT2 / SGSC1412 / ATCC 700720): aroP, Aromatic amino acid transport protein AroP (P0CK99; physiological direction right-to-left; by similarity)
- Salmonella typhimurium (strain SL1344): aroP, Aromatic amino acid transport protein AroP (E1W822; physiological direction right-to-left; by similarity)
- Shigella flexneri: mtr, Tryptophan-specific transport protein (P0AAD3; physiological direction right-to-left; by similarity); aroP, Aromatic amino acid transport protein AroP (P59737; physiological direction right-to-left; by similarity)

Literature: PMID:1917834, PMID:12148530

These participants make up RHEA:28879: L-tryptophan(in) + H(+)(in) = L-tryptophan(out) + H(+)(out)
Cross-references: EcoCyc TRANS-RXN-76; MetaCyc TRANS-RXN-76
